Phospholipase D signaling pathway - Homo sapiens (human)
KEGG pathway hsa04072
Organism: Homo sapiens (human) (Eukaryotes > Animals > Mammals > Primates)
Class: Environmental Information Processing > Signal transduction

Phospholipase D (PLD) is an essential enzyme responsible for the production of the lipid second messenger phosphatidic acid (PA), which is involved in fundamental cellular processes, including membrane trafficking, actin cytoskeleton remodeling, cell proliferation and cell survival. PLD activity can be stimulated by a large number of cell surface receptors and is elaborately regulated by intracellular factors, including protein kinase C isoforms, small GTPases of the ARF, Rho and Ras families and the phosphoinositide, phosphatidylinositol 4,5-bisphosphate (PIP2). The PLD-produced PA activates signaling proteins and acts as a node within the membrane to which signaling proteins translocate. Several signaling proteins, including Raf-1 and mTOR, directly bind PA to mediate translocation or activation, respectively.

Interactions and regulation:
- EGF activates EGFR group (EGFR, INSR, KIT, PDGFRA, PDGFRB).
- EGFR group activates GRB2, SHC2 group (SHC2, SHC4, SHC3, SHC1), GAB1/GAB2, PTPN11 and PIK3CA group (PIK3CA, PIK3CB, PIK3CD, PIK3R1, PIK3R2, PIK3R3).
- SHC2 group activates SOS1/SOS2.
- SOS1/SOS2 activates RRAS2 group (RRAS2, MRAS, HRAS, KRAS, NRAS, RRAS).
- RRAS2 group activates RALGDS.
- RALGDS activates RALA/RALB.
- RALA/RALB activates PLD1/PLD2.
- PLD1/PLD2 activates Phosphatidate.
- Phosphatidate activates MTOR, SPHK2/SPHK1, RAF1 and PIP5K1C/PIP5K1A/PIP5K1B.
- RAF1 activates MAP2K1/MAP2K2 by phosphorylation.
- MAP2K1/MAP2K2 activates MAPK1/MAPK3 by phosphorylation.
- SPHK2/SPHK1 activates Sphingosine 1-phosphate.
- PIP5K1C/PIP5K1A/PIP5K1B activates 1-Phosphatidyl-D-myo-inositol 4,5-bisphosphate.
- 1-Phosphatidyl-D-myo-inositol 4,5-bisphosphate activates PLD1/PLD2.
- GRB2 activates SOS1/SOS2.
- PTPN11 activates SOS1/SOS2.
- GAB1/GAB2 activates SOS1/SOS2.
- PIK3CA group activates Phosphatidylinositol-3,4,5-trisphosphate.
- Phosphatidylinositol-3,4,5-trisphosphate activates AKT3/AKT1/AKT2, ARF1/ARF6 and RHOA.
- AKT3/AKT1/AKT2 inhibits TSC1/TSC2 by phosphorylation.
- TSC1/TSC2 inhibits RHEB.
- RHEB activates MTOR.
- RHOA activates PLD1/PLD2.
- ARF1/ARF6 activates PLD1/PLD2.
- PDGFA group (PDGFA, PDGFB, PDGFC, PDGFD) activates EGFR group.
- KITLG activates EGFR group.
- INS activates EGFR group.
- PLCG1/PLCG2 activates D-myo-Inositol 1,4,5-trisphosphate and Diacylglycerol.
- Diacylglycerol activates PRKCA.
- PRKCA activates PLD1/PLD2.
- F2 activates LPAR6 group (LPAR6, AGTR1, LPAR1, F2R, LPAR3, LPAR4, GRM1, GRM2, GRM3, GRM4, GRM5, GRM6, GRM7, GRM8, CXCR1, CXCR2, AVPR1A, AVPR1B, AVPR2, LPAR5, PTGFR, LPAR2).
- LPAR6 group indirectly activates PLCB1 group (PLCB1, PLCB2, PLCB3, PLCB4).
- LPAR6 group activates GNA12, GNA13 and GNAS.
- GNA12 activates PTK2B.
- PTK2B activates RHOA.
- PLCB1 group activates Diacylglycerol.
- GNAS activates ADCY1 group (ADCY1, ADCY2, ADCY3, ADCY5, ADCY6, ADCY7, ADCY8, ADCY9, ADCY4).
- ADCY1 group activates 3',5'-Cyclic AMP.
- 3',5'-Cyclic AMP activates RAPGEF3/RAPGEF4.
- RAPGEF3/RAPGEF4 activates RRAS2/RRAS.
- RRAS2/RRAS activates PLD1/PLD2.
- GNA13 activates PIK3R6/PIK3R5/PIK3CG.
- PIK3R6/PIK3R5/PIK3CG activates Phosphatidylinositol-3,4,5-trisphosphate.
- Phosphatidylinositol-3,4,5-trisphosphate activates CYTH4 group (CYTH4, CYTH3, CYTH2, CYTH1).
- CYTH4 group activates ARF1.
- ARF1 activates PLD1/PLD2.
- AGT activates LPAR6 group.
- IGH activates FCER1A/MS4A2/FCER1G.
- FCER1A/MS4A2/FCER1G activates FYN and SYK.
- FYN activates GAB2 by phosphorylation.
- GAB2 activates PIK3CA group.
- SYK activates GAB2 by phosphorylation.
- AVP activates LPAR6 group.
- Prostaglandin F2alpha activates LPAR6 group.
- 1-Acyl-sn-glycerol 3-phosphate activates LPAR6 group.
- L-Glutamate activates LPAR6 group.
- CXCL8 activates LPAR6 group.

Genes:
- AKT3 (10000): AKT serine/threonine kinase 3 [K04456; EC 2.7.11.1]
- PLA2G4B (100137049): phospholipase A2 group IVB [K16342; EC 3.1.1.4]
- LPAR6 (10161): lysophosphatidic acid receptor 6 [K04273]
- IGH (102723407): immunoglobulin heavy variable 4-38-2-like [K06856]
- RAPGEF3 (10411): Rap guanine nucleotide exchange factor 3 [K08014]
- AGPAT1 (10554): 1-acylglycerol-3-phosphate O-acyltransferase 1 [K13509; EC 2.3.1.51]
- AGPAT2 (10555): 1-acylglycerol-3-phosphate O-acyltransferase 2 [K13509; EC 2.3.1.51]
- GNA13 (10672): G protein subunit alpha 13 [K04639]
- ADCY1 (107): adenylate cyclase 1 [K08041; EC 4.6.1.1]
- ADCY2 (108): adenylate cyclase 2 [K08042; EC 4.6.1.1]
- ADCY3 (109): adenylate cyclase 3 [K08043; EC 4.6.1.1]
- P3R3URF-PIK3R3 (110117499): P3R3URF-PIK3R3 readthrough [K02649]
- RAPGEF4 (11069): Rap guanine nucleotide exchange factor 4 [K04351]
- ADCY5 (111): adenylate cyclase 5 [K08045; EC 4.6.1.1]
- ADCY6 (112): adenylate cyclase 6 [K08046; EC 4.6.1.1]
- ADCY7 (113): adenylate cyclase 7 [K08047; EC 4.6.1.1]
- ADCY8 (114): adenylate cyclase 8 [K08048; EC 4.6.1.1]
- ADCY9 (115): adenylate cyclase 9 [K08049; EC 4.6.1.1]
- PLA2G4E (123745): phospholipase A2 group IVE [K16342; EC 3.1.1.4]
- DGKK (139189): diacylglycerol kinase kappa [K00901; EC 2.7.1.107]
- PIK3R6 (146850): phosphoinositide-3-kinase regulatory subunit 6 [K21290]
- DGKA (1606): diacylglycerol kinase alpha [K00901; EC 2.7.1.107]
- DGKB (1607): diacylglycerol kinase beta [K00901; EC 2.7.1.107]
- DGKG (1608): diacylglycerol kinase gamma [K00901; EC 2.7.1.107]
- DGKH (160851): diacylglycerol kinase eta [K00901; EC 2.7.1.107]
- DGKQ (1609): diacylglycerol kinase theta [K00901; EC 2.7.1.107]
- DNM1 (1759): dynamin 1 [K01528; EC 3.6.5.5]
- DNM2 (1785): dynamin 2 [K01528, K23484; EC 3.6.5.5, 3.6.5.5]
- AGT (183): angiotensinogen [K09821]
- AGTR1 (185): angiotensin II receptor type 1 [K04166]
- LPAR1 (1902): lysophosphatidic acid receptor 1 [K04289]
- EGF (1950): epidermal growth factor [K04357]
- EGFR (1956): epidermal growth factor receptor [K04361; EC 2.7.10.1]
- ADCY4 (196883): adenylate cyclase 4 [K08044; EC 4.6.1.1]
- AKT1 (207): AKT serine/threonine kinase 1 [K04456; EC 2.7.11.1]
- AKT2 (208): AKT serine/threonine kinase 2 [K04456; EC 2.7.11.1]
- F2 (2147): coagulation factor II, thrombin [K01313; EC 3.4.21.5]
- F2R (2149): coagulation factor II thrombin receptor [K03914]
- PTK2B (2185): protein tyrosine kinase 2 beta [K05871; EC 2.7.10.2]
- FCER1A (2205): Fc epsilon receptor Ia [K08089]
- MS4A2 (2206): membrane spanning 4-domains A2 [K08090]
- FCER1G (2207): Fc epsilon receptor Ig [K07983]
- RRAS2 (22800): RAS related 2 [K07830]
- MRAS (22808): muscle RAS oncogene homolog [K07831]
- PLCB1 (23236): phospholipase C beta 1 [K05858; EC 3.1.4.11]
- PIP5K1C (23396): phosphatidylinositol-4-phosphate 5-kinase type 1 gamma [K00889; EC 2.7.1.68]
- PIK3R5 (23533): phosphoinositide-3-kinase regulatory subunit 5 [K02649, K21290]
- LPAR3 (23566): lysophosphatidic acid receptor 3 [K04294]
- MTOR (2475): mechanistic target of rapamycin kinase [K07203; EC 2.7.11.1]
- FYN (2534): FYN proto-oncogene, Src family tyrosine kinase [K05703; EC 2.7.10.2]
- GAB1 (2549): GRB2 associated binding protein 1 [K09593]
- PLA2G4F (255189): phospholipase A2 group IVF [K16342; EC 3.1.1.4]
- SHC2 (25759): SHC adaptor protein 2 [K06279, K17447]
- DNM3 (26052): dynamin 3 [K01528; EC 3.6.5.5]
- CYTH4 (27128): cytohesin 4 [K18441]
- GNA12 (2768): G protein subunit alpha 12 [K04346]
- GNAS (2778): GNAS complex locus [K04632]
- PLA2G4D (283748): phospholipase A2 group IVD [K16342; EC 3.1.1.4]
- LPAR4 (2846): lysophosphatidic acid receptor 4 [K04275]
- GRB2 (2885): growth factor receptor bound protein 2 [K04364]
- GRM1 (2911): glutamate metabotropic receptor 1 [K04603]
- GRM2 (2912): glutamate metabotropic receptor 2 [K04605]
- GRM3 (2913): glutamate metabotropic receptor 3 [K04605, K04606]
- GRM4 (2914): glutamate metabotropic receptor 4 [K04607]
- GRM5 (2915): glutamate metabotropic receptor 5 [K04604]
- GRM6 (2916): glutamate metabotropic receptor 6 [K04608]
- GRM7 (2917): glutamate metabotropic receptor 7 [K04608, K04609]
- GRM8 (2918): glutamate metabotropic receptor 8 [K04608, K04610]
- HRAS (3265): HRas proto-oncogene, GTPase [K02833]
- CXCL8 (3576): C-X-C motif chemokine ligand 8 [K10030]
- CXCR1 (3577): C-X-C motif chemokine receptor 1 [K04175]
- CXCR2 (3579): C-X-C motif chemokine receptor 2 [K05050]
- INS (3630): insulin [K04526]
- INSR (3643): insulin receptor [K04527; EC 2.7.10.1]
- ARF1 (375): ARF GTPase 1 [K07937]
- KIT (3815): KIT proto-oncogene, receptor tyrosine kinase [K05091; EC 2.7.10.1]
- ARF6 (382): ARF GTPase 6 [K07941]
- KRAS (3845): KRAS proto-oncogene, GTPase [K07827]
- RHOA (387): ras homolog family member A [K04513]
- SHC4 (399694): SHC adaptor protein 4 [K06279, K17449]
- KITLG (4254): KIT ligand [K05461]
- NRAS (4893): NRAS proto-oncogene, GTPase [K07828]
- PDGFA (5154): platelet derived growth factor subunit A [K04359]
- PDGFB (5155): platelet derived growth factor subunit B [K04359, K17386]
- PDGFRA (5156): platelet derived growth factor receptor alpha [K04363; EC 2.7.10.1]
- PDGFRB (5159): platelet derived growth factor receptor beta [K05089; EC 2.7.10.1]
- PIK3CA (5290): phosphatidylinositol-4,5-bisphosphate 3-kinase catalytic subunit alpha [K00922; EC 2.7.1.153]
- PIK3CB (5291): phosphatidylinositol-4,5-bisphosphate 3-kinase catalytic subunit beta [K00922; EC 2.7.1.153]
- PIK3CD (5293): phosphatidylinositol-4,5-bisphosphate 3-kinase catalytic subunit delta [K00922; EC 2.7.1.153]
- PIK3CG (5294): phosphatidylinositol-4,5-bisphosphate 3-kinase catalytic subunit gamma [K00922, K21289; EC 2.7.1.153, 2.7.1.153]
- PIK3R1 (5295): phosphoinositide-3-kinase regulatory subunit 1 [K02649]
- PIK3R2 (5296): phosphoinositide-3-kinase regulatory subunit 2 [K02649]
- PLA2G4A (5321): phospholipase A2 group IVA [K16342; EC 3.1.1.4]
- PLCB2 (5330): phospholipase C beta 2 [K05858; EC 3.1.4.11]
- PLCB3 (5331): phospholipase C beta 3 [K05858; EC 3.1.4.11]
- PLCB4 (5332): phospholipase C beta 4 [K05858; EC 3.1.4.11]
- PLCG1 (5335): phospholipase C gamma 1 [K01116; EC 3.1.4.11]
- SHC3 (53358): SHC adaptor protein 3 [K06279, K17448]
- PLCG2 (5336): phospholipase C gamma 2 [K05859; EC 3.1.4.11]
- PLD1 (5337): phospholipase D1 [K01115; EC 3.1.4.4]
- PLD2 (5338): phospholipase D2 [K01115; EC 3.1.4.4]
- AVP (551): arginine vasopressin [K05242]
- AVPR1A (552): arginine vasopressin receptor 1A [K04226]
- AVPR1B (553): arginine vasopressin receptor 1B [K04227]
- AGPAT5 (55326): 1-acylglycerol-3-phosphate O-acyltransferase 5 [K19007; EC 2.3.1.51]
- AVPR2 (554): arginine vasopressin receptor 2 [K04228]
- PRKCA (5578): protein kinase C alpha [K02677; EC 2.7.11.13]
- MAPK1 (5594): mitogen-activated protein kinase 1 [K04371; EC 2.7.11.24]
- MAPK3 (5595): mitogen-activated protein kinase 3 [K04371; EC 2.7.11.24]
- PDGFC (56034): platelet derived growth factor C [K05450]
- MAP2K1 (5604): mitogen-activated protein kinase kinase 1 [K04368; EC 2.7.12.2]
- MAP2K2 (5605): mitogen-activated protein kinase kinase 2 [K04369; EC 2.7.12.2]
- SPHK2 (56848): sphingosine kinase 2 [K04718; EC 2.7.1.91]
- AGPAT3 (56894): 1-acylglycerol-3-phosphate O-acyltransferase 3 [K13523; EC 2.3.1.51, 2.3.1.-]
- AGPAT4 (56895): 1-acylglycerol-3-phosphate O-acyltransferase 4 [K13523; EC 2.3.1.51, 2.3.1.-]
- LPAR5 (57121): lysophosphatidic acid receptor 5 [K08390]
- PTGFR (5737): prostaglandin F receptor [K04262]
- PTPN11 (5781): protein tyrosine phosphatase non-receptor type 11 [K07293; EC 3.1.3.48]
- RAF1 (5894): Raf-1 proto-oncogene, serine/threonine kinase [K04366; EC 2.7.11.1]
- RALA (5898): RAS like proto-oncogene A [K07834]
- RALB (5899): RAS like proto-oncogene B [K07835]
- RALGDS (5900): ral guanine nucleotide dissociation stimulator [K08732]
- RHEB (6009): Ras homolog, mTORC1 binding [K07208]
- RRAS (6237): RAS related [K07829]
- SHC1 (6464): SHC adaptor protein 1 [K06279]
- SOS1 (6654): SOS Ras/Rac guanine nucleotide exchange factor 1 [K03099]
- SOS2 (6655): SOS Ras/Rho guanine nucleotide exchange factor 2 [K03099]
- SYK (6850): spleen associated tyrosine kinase [K05855; EC 2.7.10.2]
- TSC1 (7248): TSC complex subunit 1 [K07206]
- TSC2 (7249): TSC complex subunit 2 [K07207]
- PDGFD (80310): platelet derived growth factor D [K05450]
- PIP5K1A (8394): phosphatidylinositol-4-phosphate 5-kinase type 1 alpha [K00889; EC 2.7.1.68]
- PIP5K1B (8395): phosphatidylinositol-4-phosphate 5-kinase type 1 beta [K00889; EC 2.7.1.68]
- PIK3R3 (8503): phosphoinositide-3-kinase regulatory subunit 3 [K02649]
- DGKZ (8525): diacylglycerol kinase zeta [K00901; EC 2.7.1.107]
- DGKE (8526): diacylglycerol kinase epsilon [K00901; EC 2.7.1.107]
- DGKD (8527): diacylglycerol kinase delta [K00901; EC 2.7.1.107]
- PLA2G4C (8605): phospholipase A2 group IVC [K16342; EC 3.1.1.4]
- PLPP1 (8611): phospholipid phosphatase 1 [K01080; EC 3.1.3.4, 3.1.3.113, 3.1.3.114, 3.1.3.115]
- PLPP2 (8612): phospholipid phosphatase 2 [K01080; EC 3.1.3.4, 3.1.3.113, 3.1.3.114, 3.1.3.115]
- PLPP3 (8613): phospholipid phosphatase 3 [K01080; EC 3.1.3.4, 3.1.3.113, 3.1.3.114, 3.1.3.115]
- JMJD7-PLA2G4B (8681): JMJD7-PLA2G4B readthrough [K16342; EC 3.1.1.4]
- SPHK1 (8877): sphingosine kinase 1 [K04718; EC 2.7.1.91]
- DGKI (9162): diacylglycerol kinase iota [K00901; EC 2.7.1.107]
- LPAR2 (9170): lysophosphatidic acid receptor 2 [K04291]
- CYTH3 (9265): cytohesin 3 [K18441]
- CYTH2 (9266): cytohesin 2 [K18441]
- CYTH1 (9267): cytohesin 1 [K18441]
- GAB2 (9846): GRB2 associated binding protein 2 [K08091]

Compounds on the reference map, across all species:
L-Glutamate; Calcium cation; Diacylglycerol; Phosphatidate; 3',5'-Cyclic AMP; Prostaglandin F2alpha; 1-Acyl-sn-glycerol 3-phosphate; D-myo-Inositol 1,4,5-trisphosphate; 1-Phosphatidyl-D-myo-inositol 4,5-bisphosphate; Phosphatidylinositol-3,4,5-trisphosphate; Sphingosine 1-phosphate

Drugs:
- Ecopladib (USAN/INN); Ripretinib (USAN); Barzolvolimab (USAN/INN); Fipaxalparant (USAN/INN)

Related pathways:
- Glycerolipid metabolism; MAPK signaling pathway; Ras signaling pathway; Calcium signaling pathway; cAMP signaling pathway; Sphingolipid signaling pathway; Endocytosis; mTOR signaling pathway; PI3K-Akt signaling pathway; Fc epsilon RI signaling pathway

References:
- Oude Weernink PA et al. Phospholipase D signaling: orchestration by PIP2 and small GTPases. Naunyn Schmiedebergs Arch Pharmacol 374:399-411 (2007) doi:10.1007/s00210-007-0131-4
- Selvy PE et al. Phospholipase D: enzymology, functionality, and chemical modulation. Chem Rev 111:6064-119 (2011) doi:10.1021/cr200296t
- Brandenburg LO et al. Role of phospholipase d in g-protein coupled receptor function. Membranes (Basel) 4:302-18 (2014) doi:10.3390/membranes4030302
- Oude Weernink PA et al. Dynamic phospholipid signaling by G protein-coupled receptors. Biochim Biophys Acta 1768:888-900 (2007) doi:10.1016/j.bbamem.2006.09.012
- Foster DA et al. Phospholipase D and the maintenance of phosphatidic acid levels for regulation of mammalian target of rapamycin (mTOR). J Biol Chem 289:22583-8 (2014) doi:10.1074/jbc.R114.566091
- Jenkins GM and Frohman MA. Phospholipase D: a lipid centric review. Cell Mol Life Sci 62:2305-16 (2005) doi:10.1007/s00018-005-5195-z
- Metcalfe DD et al. Mechanisms of mast cell signaling in anaphylaxis. J Allergy Clin Immunol 124:639-46; quiz 647-8 (2009) doi:10.1016/j.jaci.2009.08.035
- Kalesnikoff J and Galli SJ. New developments in mast cell biology. Nat Immunol 9:1215-23 (2008) doi:10.1038/ni.f.216
- Cockcroft S et al. Signalling role for ARF and phospholipase D in mast cell exocytosis stimulated by crosslinking of the high affinity FcepsilonR1 receptor. Mol Immunol 38:1277-82 (2002) doi:10.1016/S0161-5890(02)00075-5
- Lee CS et al. The roles of phospholipase D in EGFR signaling. Biochim Biophys Acta 1791:862-8 (2009) doi:10.1016/j.bbalip.2009.04.007
- Lee CS et al. The phox homology domain of phospholipase D activates dynamin GTPase activity and accelerates EGFR endocytosis. Nat Cell Biol 8:477-84 (2006) doi:10.1038/ncb1401
- Kam Y and Exton JH. Role of phospholipase D1 in the regulation of mTOR activity by lysophosphatidic acid. FASEB J 18:311-9 (2004) doi:10.1096/fj.03-0731com
- Kozawa O et al. Involvement of phosphatidylinositol 3'-kinase in stem-cell-factor-induced phospholipase D activation and arachidonic acid release. Eur J Biochem 248:149-55 (1997) PMID:9310372
- Slaaby R et al. Insulin-induced phospholipase D1 and phospholipase D2 activity in human embryonic kidney-293 cells mediated by the phospholipase C gamma and protein kinase C alpha signalling cascade. Biochem J 351 Pt 3:613-9 (2000) doi:10.1042/bj3510613
- Fahimi-Vahid M et al. Distinct signaling pathways mediate cardiomyocyte phospholipase D stimulation by endothelin-1 and thrombin. J Mol Cell Cardiol 34:441-53 (2002) doi:10.1006/jmcc.2002.1525
- Freeman EJ. The Ang II-induced growth of vascular smooth muscle cells involves a phospholipase D-mediated signaling mechanism. Arch Biochem Biophys 374:363-70 (2000) doi:10.1006/abbi.1999.1608
- Naro F et al. Role of phospholipase C and D signalling pathways in vasopressin-dependent myogenic differentiation. PMID:9119890
- Murdoch C and Finn A. Chemokine receptors and their role in inflammation and infectious diseases. Blood 95:3032-43 (2000)
- Sugiyama T et al. Prostaglandin F2 alpha-stimulated phospholipase D activation in osteoblast-like MC3T3-E1 cells: involvement in sustained 1,2-diacylglycerol production. Biochem J 298 ( Pt 2):479-84 (1994) PMID:8135758
- Foster DA. Regulation of mTOR by phosphatidic acid? Cancer Res 67:1-4 (2007) doi:10.1158/0008-5472.CAN-06-3016
- Delon C et al. Sphingosine kinase 1 is an intracellular effector of phosphatidic acid. J Biol Chem 279:44763-74 (2004) doi:10.1074/jbc.M405771200
- Park JB et al. Phospholipase signalling networks in cancer. Nat Rev Cancer 12:782-92 (2012) doi:10.1038/nrc3379
- Foster DA. Phosphatidic acid signaling to mTOR: signals for the survival of human cancer cells. Biochim Biophys Acta 1791:949-55 (2009) doi:10.1016/j.bbalip.2009.02.009
